SLC27A1 (Long-chain fatty acid transport protein 1, Q6PCB7), Homo sapiens

Lipid metabolism enzyme curated in SwissLipids (SLP:000000427). Curated reactions: 4.

1. (9Z)-octadecenoate => (9Z)-octadecenoate (RHEA:33656)
2. hexadecanoate => hexadecanoate (RHEA:45257)
3. Fatty acids <= Fatty acids (RHEA:38881)
4. (9Z,12Z)-octadecadienoate => (9Z,12Z)-octadecadienoate (RHEA:45265)